Kinetic measurements of one enzymatic reaction
SARS-CoV-2: RNA-directed RNA polymerase (EC 2.7.7.48), rep (P0DTD1). Source: Remdesivir is a direct-acting antiviral that inhibits RNA-dependent RNA polymerase from severe acute respiratory syndrome coronavirus 2 with high potency (PMID 32284326).
  - forward direction; rate law Michaelis-Menten; recombinant; pH 8, 30 °C; Vmax 0.77 ± 0.03, concentration(Sofosbuvir triphosphate) 0 to 0.0001 M, Vmax/Km(Sofosbuvir triphosphate) 0.04 ± 0.01, concentration(unknown compound) 1e-07 M, Km(Sofosbuvir triphosphate) 2.1e-05 ± 2.3e-06 M

Reaction: RNA + Sofosbuvir triphosphate <-> Diphosphate + RNA (SABIO-RK)